# Mucolipidosis II
KEGG disease H00143
Also called: I-cell disease
Category: Inherited metabolic disorder, Lysosomal disease

Mucolipidosis type II, also known as I-cell disease, is an autosomal recessive lysosomal storage disorder caused by the deficiency of N-acetylglucosamine-1-phosphate transferase which is multimeric enzyme involved in phosphotransfer of UDP-N-acetylglucosamine to lysosomal enzymes (glycoproteins). It is the necessary process for the transport of newly synthesized lysosomal proteins to the lysosomes.

Genes:
- GNPTAB (N-acetylglucosamine-1-phosphate transferase subunits alpha and beta)

Pathways:
- Lysosome (hsa04142)

Networks:
- Lysosome biogenesis (nt06550)

Parent group:
- Defects in lysosomal trafficking
- Lysosomal storage disease

Classification:
- Human diseases in ICD-11 classification > 05 Endocrine, nutritional or metabolic diseases > Metabolic disorders > Inborn errors of metabolism > 5C56  Lysosomal diseases
- Pathway-based classification of diseases > Cellular processes > nt06550  Lysosome biogenesis

Cross-references:
- ICD-11: 5C56.20
- MeSH: C567100
- OMIM: 252500

References:
- Kudo M et al. Mucolipidosis II (I-cell disease) and mucolipidosis IIIA (classical pseudo-hurler polydystrophy) are caused by mutations in the GlcNAc-phosphotransferase alpha / beta -subunits precursor gene. Am J Hum Genet 78:451-63 (2006) doi:10.1086/500849
- Bargal R et al. When Mucolipidosis III meets Mucolipidosis II: GNPTA gene mutations in 24 patients. Mol Genet Metab 88:359-63 (2006) doi:10.1016/j.ymgme.2006.03.003
- Dierks T et al. Molecular basis of multiple sulfatase deficiency, mucolipidosis II/III and Niemann-Pick C1 disease - Lysosomal storage disorders caused by defects of non-lysosomal proteins. Biochim Biophys Acta 1793:710-25 (2009) doi:10.1016/j.bbamcr.2008.11.015
